# GLS2
Type: protein
Organism: Homo sapiens
Identifier: Q9UI32
Protein name: Glutaminase liver isoform, mitochondrial

Targets:
1. GLS2 up-regulates the quantity of L-glutamate(1-) (small molecule) by chemical modification. PMID 22049910
2. GLS2 down-regulates the quantity of glutamine (small molecule) by chemical modification. PMID 22049910